Pathway figure: Influence of the gut microbiota on endometriosis: Potential role of chenodeoxycholic acid and its derivatives
Paper: Influence of the gut microbiota on endometriosis: Potential role of chenodeoxycholic acid and its derivatives. Yangshuo Li, et al. Front Pharmacol. 2022;13:954684. PMC9442031, F2
Automatic matches of the figure's words to Homo sapiens gene names (unchecked): CYP27A1, CYP7B1, CYP7A1, CYP8B1, BAAT, GCA
Automatic matches of the figure's words to Mus musculus gene names (unchecked): Cyp27a1, Cyp7b1, Cyp7a1, Cyp8b1, Baat, Gca

Caption: CDCA biosynthetic and metabolic pathways. In the liver, CDCA are synthesized from cholesterol via oxidation catalyzed by CYPs, which occurs in the classical and alternative pathways. In the classical pathway, CYP7A1 converts cholesterol to 7α-hydroxycholesterol, which is then transformed into CA and CDCA through the subsequent actions by CYP8B1 and CYP27A1. The alternative pathway is initiated by CYP27A1 and produces CDCA by CYP7B1. Primary BAs CA and CDCA are amidated with glycine or taurine to form conjugated bile acids (GCA, GCDCA, TCA and TCDCA) under the actions of BACS and BAAT. When secreted into the gut after meals, conjugated bile acids are transformed into secondary BAs (LCA and DCA) via biotransformation of GM. Major microbial biotransformation reactions include deconjugation mediated by BSH, 7α-dehydroxylation and oxidation and epimerization mediated by HSDH. CYP, cytochrome P450; CA, cholic acid; GCA, glycocholic acid; GCDCA, glycochenodeoxycholic acid; TCA, taurocholic acid; TCDCA, taurochenodeoxycholic acid; BACS, bile acyl-CoA synthetase; BAAT, bile acid-CoA:amino acid N-acyltransferase; LCA, lithocholic acid; DCA, deoxycholic acid; BSH, bile salt hydrolase.
